kisspeptin receptor activation enabled by kiss1and kiss2 (D. rerio)
Organism: Danio rerio
Type: Gene Ontology causal activity model
Gene products: kiss1, kiss2

Activities:
1. kisspeptin receptor binding, enabled by kiss1 [direct assay: PMID 33301759]

2. kisspeptin receptor binding, enabled by kiss2 [direct assay: PMID 33301759]